Organism: Homo sapiens
Source: PhosphoSitePlus regulatory sites

Modified sites with a known effect (6):
- Y36 phosphorylation: SIYIPSSyVDSHHEY | domain ERbeta_N | function: molecular association, regulation; ubiquitination | process: cell growth, inhibited; cell motility, inhibited; transcription, induced | protein binding: p300 (induced) | PMID 24960160; 27323858
- S87 phosphorylation: WPTPGHLsPLVVHRQ | domain ERbeta_N | function: activity, induced | PMID 15862947
- S105 phosphorylation: LYAEPQKsPWCEARS | domain ERbeta_N | function: activity, induced; intracellular localization | note: expressed in nucleus and as nuclear speckles | PMID 15862947; 20696772
- S176 phosphorylation: CKAFFKRsIQGHNDY | domain zf-C4 | function: molecular association, regulation | process: transcription, induced | other binding: DNA (disrupted) | PMID 22266331; 34147032
- S200 phosphorylation: IDKNRRKsCQACRLR | domain zf-C4 | function: molecular association, regulation | other binding: DNA (disrupted) | PMID 34147032
- Y488 phosphorylation: CKNVVPVyDLLLEML | function: activity, induced; molecular association, regulation; protein conformation | protein binding: SRC-2 (induced); PGC-1 alpha (induced); NR0B1 (induced); RIP140 (induced); SRC-1 (induced) | note: based on in-vitro binding affinities of phosphorylated ER-beta to corresponding coregulator peptides | PMID 25386784

Protein: ESR2 (estrogen receptor 2)
Protein type: DNA-binding; Nuclear receptor
UniProt: Q92731
